MNXR189097: S-Adenosyl-L-methionine:tRNA uracil 5-methyltransferase

Reaction: S-adenosyl-L-homocysteine + tRNA TpsiC = S-adenosyl-L-methionine + tRNA containing uridine at position 54
Not balanced or not checked.
EC numbers: 2.1.1.35 (tRNA (uracil(54)-C(5))-methyltransferase)

The same reaction in each source database:
- ModelSEED rxn11951 (S-Adenosyl-L-methionine:tRNA uracil 5-methyltransferase; R00594; S-Adenosyl-L-methionine:tRNA (uracil-5-)-methyltransferase): S-Adenosyl-L-methionine + tRNA UpsiC = S-Adenosyl-homocysteine + H+ + tRNA TpsiC
